CadR-PbrR regulon
Pseudomonas mendocina ymp, RegPrecise 3

Biological process: Lead resistance; Cadmium resistance
Effector: Lead ion, (Pb2+); Cadmium, ion (Cd2+)
Regulator family: MerR
Regulator locus tag: Pmen_4226
Regulog: CadR-PbrR - Pseudomonadaceae
Regulator type: Transcription factor
Regulation mode: activator
Size: 3 genes in 2 operons
Method: comparative genomics reconstruction; positions are relative to the first gene's start codon

Regulated operons:
- czcR-PF00512. Site: ACCCTGTAGTAACTACAGGGA at -115 (score 6.3). Genes: czcR (Pmen_1174): DNA-binding heavy metal response regulator; PF00512 (Pmen_1173): Heavy metal sensor histidine kinase.
- cadA. Site: ACCCTATAGTGACTACAGGGT at -57 (score 6.6). Genes: cadA (Pmen_4225): Lead, cadmium, zinc and mercury transporting ATPase (EC 3.6.3.3).
